acetylesterase
EC 3.1.1.6
Class: Hydrolases > Acting on ester bonds > Carboxylic-ester hydrolases
Systematic name: acetic-ester acetylhydrolase
Also called: C-esterase (in animal tissues); acetic ester hydrolase; chloroesterase; p-nitrophenyl acetate esterase; Citrus acetylesterase

Reaction
an acetic ester + H2O = an alcohol + acetate

Reactions in KEGG
Acetic ester + H2O <=> Alcohol + Acetate (R00628)

Substrates
acetic ester; H2O

Products
alcohol; acetate

History
EC 3.1.1.6 created 1961

References
ALDRIDGE WN. Serum esterases.  I.  Two types of esterase (A and B) hydrolysing p-nitrophenyl acetate, propionate and butyrate, and a method for their determination. Biochem J 53:110-7 (1953) PMID:13032041
Bergmann F and Rimon S. Fractionation of C-esterase from the hog's kidney extract. Biochem J 77:209-14 (1960) PMID:16748846
JANSEN EF et al. The reversible inhibition of acetylesterase by diisopropyl fluorophosphate and tetraethyl pyrophosphate. J Biol Chem 175:975-87 (1948) PMID:18880795
